Pathway figure: Risks and Function of Breast Cancer Susceptibility Alleles
Paper: Risks and Function of Breast Cancer Susceptibility Alleles. Saeideh Torabi Dalivandan, et al. Cancers (Basel). 2021 Aug;13(16):3953. PMC8393346, F2
Possible Homo sapiens genes, matched automatically to the figure's text: RAD50, ATM, NBN, BARD1, CHEK2, BRCA1, ATR, BRIP1, BRCA2, RAD51C, RAD51D, PALB2, CHEK1, TP53

Caption: Diagrammatic representation of tumor subtype–associated breast cancer susceptibility genes present in the double-strand DNA break repair pathway based upon the recent study by Breast Cancer Association Consortium et al., 2021 []. ER = estrogen receptor. Figures 2–4 were created with Biorender tool (https://biorender.com/, accessed on 6 July 2021).
